Pathway: CTP biosynthesis via de novo pathway
Organism: Thermotoga petrophila (strain ATCC BAA-488 / DSM 13995 / JCM 10881 / RKU-1)

Class: Pyrimidine metabolism

Sub-pathway: UDP from UMP (UMPK route)
Step 1 of 1: Uridylate kinase, gene pyrH (Tpet_1188), UniProt A5ILX9, EC 2.7.4.22
  UMP + ATP = UDP + ADP [RHEA:24400]
  Regulation: Allosterically activated by GTP. Inhibited by UTP.
  Location: Cytoplasm
  Function: Catalyzes the reversible phosphorylation of UMP to UDP.
  Evidence for the pathway: by sequence model
